aldose reductase
Rhea reaction RHEA:25229

Enzyme classification: EC 1.1.1.21, aldose reductase
Equation: L-arabinitol + NADP(+) = L-arabinose + NADPH + H(+)
Left side:
- L-arabinitol: CHEBI:18403; formula C5H12O5, charge 0; SMILES OC[C@H](O)C(O)[C@@H](O)CO
- NADP(+) [NADP(3−)]: CHEBI:58349; formula C21H25N7O17P3, charge -3; SMILES NC(=O)c1ccc[n+]([C@@H]2O[C@H](COP(=O)([O-])OP(=O)([O-])OC[C@H]3O[C@@H](n4cnc5c(N)ncnc54)[C@H](OP(=O)([O-])[O-])[C@@H]3O)[C@@H](O)[C@H]2O)c1
Right side:
- L-arabinose [L-arabinopyranose]: CHEBI:17535; formula C5H10O5, charge 0; SMILES OC1OC[C@H](O)[C@H](O)[C@H]1O
- NADPH [NADPH(4−)]: CHEBI:57783; formula C21H26N7O17P3, charge -4; SMILES NC(=O)C1=CN([C@@H]2O[C@H](COP(=O)([O-])OP(=O)([O-])OC[C@H]3O[C@@H](n4cnc5c(N)ncnc54)[C@H](OP(=O)([O-])[O-])[C@@H]3O)[C@@H](O)[C@H]2O)C=CC1
- H(+) [hydron]: CHEBI:15378; formula H, charge 1; SMILES [H+]
Reaction SMILES (left to right): OC[C@H](O)C(O)[C@@H](O)CO.NC(=O)C1=CC=C[N+]([C@@H]2O[C@H](COP(=O)([O-])OP(=O)([O-])OC[C@H]3O[C@@H](N4C=NC5=C4N=CN=C5N)[C@H](OP(=O)([O-])[O-])[C@@H]3O)[C@@H](O)[C@H]2O)=C1>>OC1OC[C@H](O)[C@H](O)[C@H]1O.NC(=O)C1=CN([C@@H]2O[C@H](COP(=O)([O-])OP(=O)([O-])OC[C@H]3O[C@@H](N4C=NC5=C4N=CN=C5N)[C@H](OP(=O)([O-])[O-])[C@@H]3O)[C@@H](O)[C@H]2O)C=CC1.[H+]
Status: approved, chemically balanced.
Gene Ontology function: GO:0032867 L-arabinose reductase (NADPH) activity
Cross-references: KEGG R01759; MetaCyc RXN-8772
Specific form of: an alditol + NADP(+) = an aldose + NADPH + H(+) (RHEA:12789)

Enzymes curated in Swiss-Prot (6 proteins, 6 organisms):
- Homo sapiens (Human): AKR1B1, Aldo-keto reductase family 1 member B1 (P15121; experimental; PMID:4402695)
- Bos taurus (Bovine): AKR1B1, Aldo-keto reductase family 1 member B1 (P16116; by similarity)
- Mus musculus (Mouse): Akr1b1, Aldo-keto reductase family 1 member B1 (P45376; by similarity)
- Oryctolagus cuniculus (Rabbit): AKR1B1, Aldo-keto reductase family 1 member B1 (P15122; by similarity)
- Rattus norvegicus (Rat): Akr1b1, Aldo-keto reductase family 1 member B1 (P07943; by similarity)
- Sus scrofa (Pig): AKR1B1, Aldo-keto reductase family 1 member B1 (P80276; by similarity)

Literature: PMID:4402695, PMID:21212945
